Pathway figure: Depicts various pathways involved in cell death, including apoptosis, necroptosis, and pyroptosis, which are regulated forms of cell death, while necrosis occurs without regulation
Paper: Emerging Advances in Nanomedicine for Targeted Cancer Photoimmunotherapy and Photo‐Immunometabolic Therapy. Alexander Chota, et al. Wiley Interdiscip Rev Nanomed Nanobiotechnol. 2025 Dec 09;17(6). PMC12687716, F6
Candidate Homo sapiens genes, from OCR of the figure and alias matching: TRAF2, TRAF5, TRADD, HMGB1, GSDMD, FADD, MLKL, PYCARD

Caption: Depicts various pathways involved in cell death, including apoptosis, necroptosis, and pyroptosis, which are regulated forms of cell death, while necrosis occurs without regulation. In apoptosis (a), TNF‐α binds to TNFR1, leading to the recruitment of TRAF2/5, TRADD, cIAP1/2, and RIP1, which activate caspase 8. This results in RIP1 cleavage and the formation of Complex IIa, which includes RIP3, FADD, and TRADD, ultimately activating caspase 3 and inducing programmed cell death. In necroptosis (b), when caspase 8 is inhibited (e.g., by z‐VAD), RIP complex activation leads to the formation of Complex IIb, consisting of RIP1, RIP3, TRADD, and FADD. This complex phosphorylates MLKL, which disrupts membrane integrity, leading to necrotic cell death. In pyroptosis (c), DAMPs/PAMPs activate Toll‐Like Receptors (TLRs), which induce NF‐κB activation in the nucleus, upregulating inflammasome components such as Nlrp3, Nlrc4, Pycard, and Il1b. This activates caspase 1, which cleaves Gasdermin D (GSDMD) into N‐GSDMD, forming membrane pores that release inflammatory molecules such as HMGB1 and IL‐1β. This results in pyroptotic cell lysis and the release of lactate dehydrogenase (LDH) as a marker of pyroptosis. These pathways regulate different forms of programmed cell death, playing crucial roles in inflammation, immune responses, and disease progression
